B4galt2 (MGI:MGI:1858493)
GO-CAM causal activity model. Organism: Mus musculus.

Annotated activities:
- B4galt2 acts causally upstream of or within memory [mutant phenotype: PMID 19265195]
- B4galt2 acts causally upstream of or within visual learning [mutant phenotype: PMID 19265195]
- B4galt2 acts causally upstream of or within locomotory behavior [mutant phenotype: PMID 19265195]
- B4galt2 acts causally upstream of or within brain development (occurs in cerebellum vermis lobule) [mutant phenotype: PMID 19265195]
- B4galt2 acts causally upstream of or within cerebellar Purkinje cell layer development [mutant phenotype: PMID 19265195]